Pathway figure: Pyroptosis in inflammation-related respiratory disease
Paper: Pyroptosis in inflammation-related respiratory disease. Yuanyu Feng, et al. J Physiol Biochem. 2022;78(4):721-737. PMC9684248, F2
Text mining of the figure suggests these Homo sapiens genes: CTD, GSDMA, GSDMB, GSDMC, GSDMD, GSDME
Text mining of the figure suggests these Mus musculus genes: Gsdma, Gsdmc, Gsdmd, Gsdme

Caption: Other signaling pathways in pyroptosis. Most members of the GSDM family play an important role in the pyroptotic signaling pathways. GSDMD can be cleaved by NE, cathepsin G, and caspase-8, which is activated by Yersinia via the TLR4/RIP1 signaling pathway to induce pyroptosis. GSDMB is cleaved by caspase-1/3/6/7 and granzyme A to trigger pyroptosis. Meanwhile, the full length of GSDMB enhances caspase-4 cleaving GSDMD to undergo pyroptosis. The cleavage of GSDMC is executed by caspase-8 to induce pyroptosis. GSDME is cleaved to induce pyroptosis with chemotherapy drugs that initiate caspase-3. Additionally, GSDME can be processed by granzyme B to initiate pyroptosis. Moreover, the caspase-8/GSDMC and caspase-3/GSDME signaling pathways can switch apoptosis to pyroptosis. Note: GSDMD, gasdermin D; NE, neutrophil elastase; RIP1, receptor interacting protein 1; GSDMB, gasdermin B; GSDMA, gasdermin A; GSDMC, gasdermin C; GSDME, gasdermin E
